Equation: narbomycin + 2 reduced [2Fe-2S]-[ferredoxin] + O2 + 2 H(+) = pikromycin + 2 oxidized [2Fe-2S]-[ferredoxin] + H2O
Left side:
- narbomycin [narbomycin(1+)]: CHEBI:76801; formula C28H48NO7, charge 1; SMILES CC[C@H]1OC(=O)[C@H](C)C(=O)[C@H](C)[C@@H](O[C@@H]2O[C@H](C)C[C@H]([NH+](C)C)[C@H]2O)[C@@H](C)C[C@@H](C)C(=O)/C=C/[C@H]1C
- O2 [dioxygen]: CHEBI:15379; formula O2, charge 0; SMILES O=O
- 2 x reduced [2Fe-2S]-[ferredoxin]: GENERIC:10001; reactive part [2Fe-2S](1+) (CHEBI:33738)
- 2 x H(+) [hydron]: CHEBI:15378; formula H, charge 1; SMILES [H+]
Right side:
- pikromycin [pikromycin(1+)]: CHEBI:76800; formula C28H48NO8, charge 1; SMILES CC[C@H]1OC(=O)[C@H](C)C(=O)[C@H](C)[C@@H](O[C@@H]2O[C@H](C)C[C@H]([NH+](C)C)[C@H]2O)[C@@H](C)C[C@@H](C)C(=O)/C=C/[C@]1(C)O
- H2O [water]: CHEBI:15377; formula H2O, charge 0; SMILES O
- 2 x oxidized [2Fe-2S]-[ferredoxin]: GENERIC:10000; reactive part [2Fe-2S](2+) (CHEBI:33737)
Reaction SMILES (left to right): CC[C@H]1OC(=O)[C@H](C)C(=O)[C@H](C)[C@@H](O[C@@H]2O[C@H](C)C[C@H]([NH+](C)C)[C@H]2O)[C@@H](C)C[C@@H](C)C(=O)/C=C/[C@H]1C.S1[Fe]S[Fe+]1.S1[Fe]S[Fe+]1.O=O.[H+].[H+]>>CC[C@H]1OC(=O)[C@H](C)C(=O)[C@H](C)[C@@H](O[C@@H]2O[C@H](C)C[C@H]([NH+](C)C)[C@H]2O)[C@@H](C)C[C@@H](C)C(=O)/C=C/[C@]1(C)O.S1[Fe+]S[Fe+]1.S1[Fe+]S[Fe+]1.[H]O[H]
Status: approved, chemically balanced.

Enzymes curated in Swiss-Prot (1 proteins, 1 organisms):
- Streptomyces venezuelae: pikC (O87605; experimental; PMID:16825192, PMID:19124459, PMID:19833867, PMID:24627965, PMID:9778370, PMID:9831532)

Literature: PMID:16825192, PMID:19124459, PMID:9831532

Enzyme classification: EC 1.14.15.33, pikromycin synthase
Cross-references: MetaCyc RXN-15099; KEGG R06464
Rhea entry RHEA:39887.
